Pathway: L-arginine degradation via ADI pathway
Organism: Latilactobacillus sakei (Lactobacillus sakei)

Class: Amino-acid degradation

Sub-pathway: carbamoyl phosphate from L-arginine
Step 1 of 2: Arginine deiminase, gene arcA, UniProt O53088, EC 3.5.3.6
  L-arginine + H2O = L-citrulline + NH4(+) [RHEA:19597]
  Location: Cytoplasm
Step 2 of 2: Ornithine carbamoyltransferase, catabolic, gene arcB, UniProt O53089, EC 2.1.3.3
  carbamoyl phosphate + L-ornithine = L-citrulline + phosphate + H(+) [RHEA:19513]
  Location: Cytoplasm
